Relations of Homo sapiens PAFAH2 in Comparative Toxicogenomics Database, through Pathway Commons
Gene-to-gene relations here were derived automatically, often by joining two papers through a shared chemical. They need not mean that one gene acts on the other.

PAFAH2 catalyses a step that precedes the step catalysed by ABCB1 [PMID 11147995, 22433871]; ABCB4 [PMID 15696852, 22433871].
PAFAH2 changes the state of CRP [PMID 16962105, 22433871]; PTEN [PMID 15313215, 22433871]; PTK2 [PMID 12406338].
PAFAH2 controls production of phosphatidylcholine(1+) [PMID 22433871].
PAFAH2 is affected by Arsenic Trioxide [PMID 15761015]; acrylamide [PMID 32763439]; aflatoxin B1 [PMID 20106945]; atrazine [PMID 22378314]; benzo[a]pyrene [PMID 27901495, 32234424]; benzo[e]pyrene [PMID 30157460]; butanal [PMID 26079696]; cyclosporin A [PMID 20106945]; iron dichloride [PMID 35984750]; isotretinoin [PMID 20436886]; methapyrilene [PMID 30157460]; methylmercury chloride [PMID 28001369]; ozone [PMID 35430440]; paracetamol [PMID 21420995, 29067470, 33387578]; sunitinib [PMID 31533062]; tert-butyl hydroperoxide [PMID 12406338].